 γ-glutamyl-γ-aminobutyraldehyde dehydrogenase 	 (Methylmalonate-semialdehyde dehydrogenase [acylating], mitochondrial, ALDH6B2, UniProt Q0WM29)

Organism: Arabidopsis thaliana
EC: 1.2.1.27

Reactions catalysed
4-(γ-glutamylamino)butanal + Water + NADP => 4-(Glutamylamino) butanoate + 2 Hydrogen Ion + NADPH